Kim2021 - Development of a Genome-Scale Metabolic Model and Phenome Analysis of the Probiotic Escherichia coli Strain Nissle 1917 (BioModels BIOMD0000001062): Arginine and proline metabolism
Organism: Escherichia coli
33 reactions and 36 genes.
The model assigns no subsystems; reactions are grouped by the KEGG pathway of their KEGG reaction, so a group may be only a fragment of its pathway.

1. Adenosylmethionine decarboxylase (ADMDC), EC 4.1.1.50
   S-Adenosyl-L-methionine + H+ -> S-Adenosylmethioninamine + CO2  (cytosol)
   Genes: speD [ECOLIN_RS00670]

2. Spermidine synthase (SPMS), EC 2.5.1.16
   S-Adenosylmethioninamine + Putrescine -> 5-Methylthioadenosine + Spermidine + H+  (cytosol)
   Genes: speE [ECOLIN_RS00675]

3. Acetylornithine deacetylase (ACODA), EC 3.5.1.16, 3.5.1.14
   N2-Acetyl-L-ornithine + H2O -> Ornithine + Acetate  (cytosol)
   Genes: argE [ECOLIN_RS22840]

4. Ornithine carbamoyltransferase (OCBT), EC 2.1.3.3
   Carbamoyl phosphate + Ornithine <-> L-Citrulline + H+ + Phosphate  (cytosol)
   Genes: argI [ECOLIN_RS24665]

5. Argininosuccinate synthase (ARGSS), EC 6.3.4.5
   L-Citrulline + L-Aspartate + ATP -> N(omega)-(L-Arginino)succinate + AMP + H+ + Diphosphate  (cytosol)
   Genes: argG [ECOLIN_RS18275]

6. Argininosuccinate lyase (ARGSL), EC 4.3.2.1
   N(omega)-(L-Arginino)succinate <-> L-Arginine + Fumarate  (cytosol)
   Genes: argH [ECOLIN_RS22855]

7. Arginine decarboxylase (ARGDC), EC 4.1.1.19
   L-Arginine + H+ -> Agmatine + CO2  (cytosol)
   Genes: speA [ECOLIN_RS16350] or adiA [ECOLIN_RS23825]

8. Agmatinase (AGMT), EC 3.5.3.11
   Agmatine + H2O -> Urea + Putrescine  (cytosol)
   Genes: speB [ECOLIN_RS16340]

9. Putrescine Transaminase (PTRCTA), EC 2.6.1.29, 2.6.1.82
   Putrescine + 2-Oxoglutarate -> 4-Aminobutanal + L-Glutamate  (cytosol)
   Genes: patA [ECOLIN_RS17735]

10. Aminobutyraldehyde dehydrogenase (ABUTD), EC 1.2.1.19, 1.2.1.3, 1.2.1.-
   4-Aminobutanal + H2O + NAD+ -> 4-Aminobutanoate + 2 H+ + NADH  (cytosol)
   Genes: patD [ECOLIN_RS08320]

11. Acetylornithine transaminase (ACOTA), EC 2.6.1.11
   N2-Acetyl-L-ornithine + 2-Oxoglutarate <-> N-Acetyl-L-glutamate 5-semialdehyde + L-Glutamate  (cytosol)
   Genes: astC [ECOLIN_RS09745] or argD [ECOLIN_RS19240] or gabT [ECOLIN_RS14845]

12. N-acetyl-g-glutamyl-phosphate reductase (AGPR), EC 1.2.1.38
   N-Acetyl-L-glutamate 5-semialdehyde + NADP+ + Phosphate <-> N-Acetyl-L-glutamyl 5-phosphate + H+ + NADPH  (cytosol)
   Genes: argC [ECOLIN_RS22845]

13. Glutamate 5-kinase (GLU5K), EC 2.7.2.11
   ATP + L-Glutamate -> ADP + L-Glutamate 5-phosphate  (cytosol)
   Genes: proB [ECOLIN_RS01825]

14. Glutamate-5-semialdehyde dehydrogenase (G5SD), EC 1.2.1.41
   L-Glutamate 5-phosphate + H+ + NADPH -> L-Glutamate 5-semialdehyde + NADP+ + Phosphate  (cytosol)
   Genes: proA [ECOLIN_RS01830]

15. L-glutamate 5-semialdehyde dehydratase (spontaneous) (G5SADs)
   L-Glutamate 5-semialdehyde -> 1-Pyrroline-5-carboxylate + H2O + H+  (cytosol)
   Genes: none (spontaneous)

16. 1-pyrroline-5-carboxylate dehydrogenase (P5CD), EC 1.5.1.12, 1.2.1.88
   1-Pyrroline-5-carboxylate + 2 H2O + NAD+ -> L-Glutamate + H+ + NADH  (cytosol)
   Genes: putA [ECOLIN_RS05290]

17. Glutamate dehydrogenase (NADP) (GLUDy), EC 1.4.1.13, 1.4.1.3, 1.4.1.4
   L-Glutamate + H2O + NADP+ <-> 2-Oxoglutarate + H+ + NADPH + Ammonium  (cytosol)
   Genes: gdhA [ECOLIN_RS09810] or (gltD [ECOLIN_RS18480] and gltB [ECOLIN_RS18475])

18. Succinylornithine transaminase (SOTA), EC 2.6.1.81
   N2-Succinyl-L-ornithine + 2-Oxoglutarate -> N2-Succinyl-L-glutamate 5-semialdehyde + L-Glutamate  (cytosol)
   Genes: astC [ECOLIN_RS09745]

19. Glutamine synthetase (GLNS), EC 6.3.1.2
   ATP + L-Glutamate + Ammonium -> ADP + L-Glutamine + H+ + Phosphate  (cytosol)
   Genes: glnA [ECOLIN_RS22305]

20. Glutaminase (GLUN), EC 6.3.5.2, 4.3.3.6, 6.3.5.5, 1.4.7.1, 6.3.5.4, 3.5.1.2, 6.3.4.2, 1.4.1.13, 3.5.1.38
   L-Glutamine + H2O -> L-Glutamate + Ammonium  (cytosol)
   Genes: glsA [ECOLIN_RS02870] or glsB [ECOLIN_RS08705]

21. N-acetylglutamate synthase (ACGS), EC 2.3.1.1
   Acetyl-CoA + L-Glutamate -> N-Acetyl-L-glutamate + CoA + H+  (cytosol)
   Genes: argA [ECOLIN_RS15820]

22. Acetylglutamate kinase (ACGK), EC 2.7.2.8
   N-Acetyl-L-glutamate + ATP -> N-Acetyl-L-glutamyl 5-phosphate + ADP  (cytosol)
   Genes: argB [ECOLIN_RS22850]

23. Succinylglutamic semialdehyde dehydrogenase (SGSAD), EC 1.2.1.71
   H2O + NAD+ + N2-Succinyl-L-glutamate 5-semialdehyde -> 2 H+ + NADH + N2-Succinyl-L-glutamate  (cytosol)
   Genes: astD [ECOLIN_RS09735]

24. Succinylglutamate desuccinylase (SGDS), EC 3.5.1.96
   N2-Succinyl-L-glutamate + H2O -> L-Glutamate + Succinate  (cytosol)
   Genes: astE [ECOLIN_RS09725]

25. Pyrroline-5-carboxylate reductase (P5CR), EC 1.5.1.2
   1-Pyrroline-5-carboxylate + 2 H+ + NADPH -> L-Proline + NADP+  (cytosol)
   Genes: proC [ECOLIN_RS02345]

26. Proline dehydrogenase (PROD2), EC 1.5.-.-, 1.5.99.8
   FAD + L-Proline -> 1-Pyrroline-5-carboxylate + FADH2 + H+  (cytosol)
   Genes: putA [ECOLIN_RS05290]

27. Arginine succinyltransferase (AST), EC 2.3.1.109
   Succinyl-CoA + L-Arginine -> N2-Succinyl-L-arginine + CoA + H+  (cytosol)
   Genes: astA [ECOLIN_RS09740]

28. Succinylarginine dihydrolase (SADH), EC 3.5.3.23
   2 H2O + 2 H+ + N2-Succinyl-L-arginine -> CO2 + 2 Ammonium + N2-Succinyl-L-ornithine  (cytosol)
   Genes: astB [ECOLIN_RS09730]

29. Arginine deiminase (ARGDr), EC 3.5.3.6
   L-Arginine + H2O -> L-Citrulline + Ammonium  (cytosol)
   Genes: C_RS25265 [ECOLIN_RS24655]

30. Ornithine Decarboxylase (ORNDC), EC 4.1.1.17
   H+ + Ornithine -> CO2 + Putrescine  (cytosol)
   Genes: speC [ECOLIN_RS16490] or speF [ECOLIN_RS03740]

31. Carbamate kinase (CBMKr), EC 2.7.2.2
   ATP + CO2 + Ammonium <-> ADP + Carbamoyl phosphate + 2 H+  (cytosol)
   Genes: ybcF [ECOLIN_RS03020]

32. Glutaminase (GLUNpp), EC 6.3.5.2, 4.3.3.6, 6.3.5.5, 1.4.7.1, 6.3.5.4, 3.5.1.2, 6.3.4.2, 1.4.1.13, 3.5.1.38
   L-Glutamine + H2O -> L-Glutamate + Ammonium  (periplasm)
   Genes: ansB [ECOLIN_RS16445]

33. Arginine decarboxylase (ARGDCpp), EC 4.1.1.19
   L-Arginine + H+ -> Agmatine + CO2  (periplasm)
   Genes: speA [ECOLIN_RS16350]

Genes: proA, patA, speD, speB, speA, adiA, argG, argC, speE, argE, astA, astE, putA, proC, glsA, glsB, argI, astC, astD, argD, gabT, ybcF, argH, proB, ansB, argB, gdhA, gltD, gltB, astB, patD, glnA, argA, speC, speF, C_RS25265